MNXR163844: reaction in the MetaNetX namespace

Reaction: Histidyltryptophyldiketopiperazine = L-histidine + L-tryptophan
Not balanced or not checked.
EC numbers: 6.3.2.-

The same reaction in each source database:
- KEGG R12436: L-Tryptophan + L-Histidine <=> Histidyltryptophyldiketopiperazine
